MNXR123615: 6-O-trans-methoxy-mycolyl-trehalose O-mycolyltransferase

Reaction: 6-O-trans-methoxy-mycolyl-trehalose 6-phosphate (MNXM10387) + D-mannopyranosyl-1-phosphoheptaprenol (MNXM3574) = 6-O-trans-methoxy-mycolyl-beta-D-mannopyranosyl-1-phosphoheptaprenol (MNXM10388) + alpha,alpha-trehalose 6-phosphate (MNXM448)
Mass and charge balanced.

The same reaction in each source database:
- MetaCyc RXN1G-809 (6-O-trans-methoxy-mycolyl-trehalose O-mycolyltransferase): 6-O-trans-methoxy-mycolyl-beta-D-mannopyranosyl-1-phosphoheptaprenol + alpha,alpha-trehalose 6-phosphate => 6-O-trans-methoxy-mycolyl-trehalose 6-phosphate + D-mannopyranosyl-1-phosphoheptaprenol
- ModelSEED rxn26701 (6-O-trans-methoxy-mycolyl-trehalose O-mycolyltransferase; RXN1G-809.c): Trehalose 6-phosphate + 6-O-trans-methoxy-mycolyl-beta-D-mannopyranosyl-1-phosphoheptaprenol = D-mannopyranosyl-1-phosphoheptaprenol + 6-O-trans-methoxy-mycolyl-trehalose-6-phosphate
